One subsystem of Larocque2014 - Metabolic reconstruction of Clostridium difficile pathogenic strain 630 (iMLTC806cdf) (BioModels MODEL1409240004), a genome-scale metabolic model of Clostridioides difficile 630: 19 reactions.

1. (R)-mevalonate:NAD+ oxidoreductase, EC 1.1.1.88
   CoA + 2 NAD+ + (R)-mevalonate => 2 NADH + 2 H+ + (S)-3-hydroxy-3-methylglutaryl-CoA  (cytosol)

2. hydroxymethylglutaryl-CoA lyase, EC 4.1.3.4
   (S)-3-hydroxy-3-methylglutaryl-CoA => acetyl-CoA + acetoacetate  (cytosol)

3. 1-deoxy-D-xylulose-5-phosphate reductoisomerase, EC 1.1.1.267
   H+ + NADPH + 1-deoxy-D-xylulose 5-phosphate => NADP+ + 2-C-methyl-D-erythritol-4-phosphate  (cytosol)

4. 2-C-methyl-D-erythritol 4-phosphate cytidylyltransferase, EC 2.7.7.60
   CTP + 2-C-methyl-D-erythritol-4-phosphate => diphosphate + 4-(cytidine 5'-diphospho)-2-C-methyl-D-erythritol  (cytosol)

5. 4-(cytidine 5'-diphospho)-2-C-methyl-D-erythritol kinase, EC 2.7.1.148
   ATP + 4-(cytidine 5'-diphospho)-2-C-methyl-D-erythritol => ADP + 2-phospho-4-(cytidine 5'-diphospho)-2-C-methyl-D-erythritol  (cytosol)

6. 2-C-methyl-D-erythritol 2,4-cyclodiphosphate synthase, EC 4.6.1.12
   2-phospho-4-(cytidine 5'-diphospho)-2-C-methyl-D-erythritol => 2-C-methyl-D-erythritol-2,4-cyclodiphosphate + CMP  (cytosol)

7. 2-C-methyl-D-erythritol-2,4-cyclodiphosphate:reduced ferredoxin oxidase, EC 1.17.7.1
   2 H+ + 2-C-methyl-D-erythritol-2,4-cyclodiphosphate + 2 reduced ferredoxin => H2O + 1-hydroxy-2-methyl-2-(E)-butenyl 4-diphosphate + 2 oxidized ferredoxin  (cytosol)

8. 4-hydroxy-3-methylbut-2-enyl diphosphate reductase, EC 1.17.1.2
   H+ + NADPH + 1-hydroxy-2-methyl-2-(E)-butenyl 4-diphosphate => H2O + NADP+ + isopentenyl diphosphate  (cytosol)

9. geranyltranstransferase, EC 2.5.1.10
   isopentenyl diphosphate + geranyl diphosphate => diphosphate + (2E,6E)-farnesyl diphosphate  (cytosol)

10. (2E,6E)-farnesyl-diphosphate:isopentenyl-diphosphate cistransferase, EC 2.5.1.31
   8 isopentenyl diphosphate + (2E,6E)-farnesyl diphosphate => 8 diphosphate + di-trans,octa-cis-undecaprenyl diphosphate  (cytosol)

11. undecaprenyl-diphosphate phosphohydrolase, EC 3.6.1.27
   H2O + di-trans,octa-cis-undecaprenyl diphosphate <=> phosphate + ditrans,octacis-undecaprenyl phosphate  (cytosol)

12. farnesyltranstransferase, EC 2.5.1.29
   isopentenyl diphosphate + (2E,6E)-farnesyl diphosphate => diphosphate + geranylgeranyl diphosphate  (cytosol)

13. geranylgeranyl-diphosphate:isopentenyl-diphosphate transtransferase, EC 2.5.1.81
   isopentenyl diphosphate + geranylgeranyl diphosphate => diphosphate + all-trans-pentaprenyl diphosphate  (cytosol)

14. trans-pentaprenyltranstransferase, EC 2.5.1.83
   isopentenyl diphosphate + all-trans-pentaprenyl diphosphate => diphosphate + all-trans-hexaprenyl diphosphate  (cytosol)

15. dimethylallyltranstransferase, EC 2.5.1.1
   isopentenyl diphosphate + dimethylallyl diphosphate => diphosphate + geranyl diphosphate  (cytosol)

16. isopentenyl-diphosphate delta-isomerase, EC 5.3.3.2
   dimethylallyl diphosphate <=> isopentenyl diphosphate  (cytosol)

17. dimethylallyl diphosphate:NADP+ oxidoreductase, EC 1.17.1.2
   H+ + NADPH + 1-hydroxy-2-methyl-2-(E)-butenyl 4-diphosphate => H2O + NADP+ + dimethylallyl diphosphate  (cytosol)

18. isopentenyl-diphosphate:NAD+ oxidoreductase, EC 1.17.1.2
   NADH + H+ + 1-hydroxy-2-methyl-2-(E)-butenyl 4-diphosphate => H2O + NAD+ + isopentenyl diphosphate  (cytosol)

19. dimethylallyl diphosphate:NAD+ oxidoreductase, EC 1.17.1.2
   NADH + H+ + 1-hydroxy-2-methyl-2-(E)-butenyl 4-diphosphate => H2O + NAD+ + dimethylallyl diphosphate  (cytosol)

Subsystem: Terpenoid backbone biosynthesis